Beta-carotene biosynthesis in Halobacterium salinarum (strain ATCC 29341 / DSM 671 / R1)

Class: Carotenoid biosynthesis

Member: Lycopene beta-cyclase, gene crtY (OE_3983R), UniProt B0R753, EC 5.5.1.19
  a carotenoid psi-end derivative => a carotenoid beta-end derivative [RHEA:55620] PMID:12003928
  all-trans-lycopene => gamma-carotene [RHEA:32219] PMID:12003928
  gamma-carotene => all-trans-beta-carotene [RHEA:32239] PMID:12003928
  Location: Cell membrane; Multi-pass membrane protein
  Evidence for the pathway: experimental (PMID:12003928)
